Cdr2 mouse PMID:29093272
Organism: Mus musculus
Type: Gene Ontology causal activity model

Steps, upstream to downstream:
1. activity of Cdr2 [PMID 29093272]
   occurs in: T cell [PMID 29093272]

2. activity of Cdr2 [PMID 29093272]
   is causally upstream of or within step 3 (cell activation) [PMID 29093272]

3. cell activation
   occurs in: CD8-positive, alpha-beta cytotoxic T cell [PMID 29093272]

4. activity of Cdr2 [PMID 29093272]
   is causally upstream of or within T cell anergy [PMID 29093272]

5. activity of Cdr2 [PMID 29093272]
   is causally upstream of or within alpha-beta T cell activation involved in immune response [PMID 29093272]

Gene products: Cdr2